Relations of Homo sapiens LIPN in Comparative Toxicogenomics Database, through Pathway Commons

LIPN is affected by Arsenic [PMID 32525701]; Lactic Acid [PMID 30851411]; all-trans-retinoic acid [PMID 33167477]; benzo[a]pyrene [PMID 27901495]; bisphenol A [PMID 31601247]; cadmium atom [PMID 35301059]; cisplatin [PMID 27594783]; fulvestrant [PMID 31601247].